A lipid-related gene of Homo sapiens (LIPID MAPS Proteome Database).

Function: May act as a B-cell-associated adapter that regulates B- cell antigen receptor (BCR)-signaling downstream of PI3K.
Induction: Upon B-cell activation.
Ptm: Phosphorylated on tyrosine residues.
Similarity: Contains 1 PH domain. {ECO
Similarity: Contains 1 SH2 domain. {ECO
Subcellular Location: Cytoplasm . Membrane ; Peripheral membrane protein . Note=Membrane-associated after cell stimulation leading to its translocation.
Subunit: Interacts with PtdIns(3,4,5)P3 and PLCG2. In vitro, interacts with PtdIns(3,4)P2. {ECO
Tissue Specificity: Highly expressed in placenta and lung, followed by brain, heart, kidney, liver, pancreas and skeletal muscle. Expressed by B-lymphocytes, but not T-lymphocytes or nonhematopoietic cells.
KEGG pathways: B cell receptor signaling pathway
Reactome pathways: Antigen activates B Cell Receptor (BCR) leading to generation of second messengers; Signaling by the B Cell Receptor (BCR)
GO function: phosphatidylinositol-3,4,5-trisphosphate binding (IDA); phosphatidylinositol-3,4-bisphosphate binding (IDA); phospholipid binding (NAS)
GO process: protein dephosphorylation (NAS); signal transduction (TAS)
GO component: cytosol (TAS); plasma membrane (IDA)
Domains: Pleckstrin homology domain; Pleckstrin homology-like domain; SH2 domain

The entry described above is DAPP1, dual adaptor of phosphotyrosine and 3-phosphoinositides (Homo sapiens).